Reaction: Dextrin (MNXM737241) [side 1] = Dextrin (MNXM737241) [side 2]
Mass and charge balanced. Transport between compartments.

The same reaction in each source database:
- BiGG: Dextrin C12H20O10 [model boundary] = Dextrin C12H20O10 [extracellular]

Names: Dextrin exchange

Source identifiers: BiGG EX_dextrin_e
MetaNetX MNXR142949
